Automatic matches of the figure's words to Homo sapiens gene names (unchecked): CRY2, PRR9, CLOCK, ELF4, ELF3, PRR7

Caption: Signaling related to flowering. Up- and downregulated genes were marked in red and blue, respectively. The expression of DEGs related to circadian clock was supplemented with the graph. (a) Pathway related to flowering in the early budding stage. (b) Pathway associated with flowering in the budding stage. Asterisk indicated the stage of DEGs at p < 0.05. Full line indicated molecular interaction or relation, dotted line indicated indirect link or unknown relation
Paper: Transcriptional Regulation and Gene Mapping of Internode Elongation and Late Budding in the Chinese Cabbage Mutant lcc. Yunqin Zhang, et al. Plants (Basel). 2024 Apr;13(8). PMC11053886, F2
Pathway figure: Signaling related to flowering
